BL0185 regulon
Bifidobacterium adolescentis ATCC 15703, RegPrecise 3

Biological process: Carbohydrate metabolism
Regulator family: LacI
Regulator locus tag: BAD_0150
Regulog: BL0185 - Bifidobacteriaceae
Regulator type: Transcription factor
Size: 6 genes in 3 operons
Method: comparative genomics reconstruction; positions are relative to the first gene's start codon

Regulated operons:
- BAD_0146. Sites: GTTGTACAACGATGTAAAAC at -72 (score 6.3); ATAGTACATCGTTGTAAAAC at -47 (score 5.9). Genes: BAD_0146: Glycoside hydrolase, family 43.
- BAD_0153-BAD_0154-BAD_0155-bglS. Sites: GTTGTACAACGATAGAAAAA at -299 (score 5.8); AAATTACAACGTTGAAAATA at -267 (score 4.7). Genes: BAD_0153: ABC-type sugar transport systems, substrate-binding components; BAD_0154: ABC-type sugar transport systems, permease components; BAD_0155: ABC-type sugar transport systems, permease components; bglS (BAD_0156): Beta-glucosidase (EC 3.2.1.21).
- abfA2. Sites: TTGTTACAACGATGTAAGAA at -72 (score 5.5); TATATTCAACGTTGTAAATA at -49 (score 4.7). Genes: abfA2 (BAD_0152): Alpha-L-arabinofuranosidase.
